Possible Homo sapiens genes, matched automatically to the figure's text: BNIP1, ULK1, MTOR, ATG12, ATG5

Caption: Mechanism of autophagy. ULK1/PI3K/mTOR signalling pathway binds to endoplasmic reticulum and activates DCEDP1 that initiates Beclin 1 and Atg5/12 conjugation system which forms isolation membrane. This is followed by the sequestration process that leads to autophagosomal formation. The autophagosome fuses with lysosomes to form autolyososome that leads to degradation.
Paper: Autophagy markers as mediators of lung injury-implication for therapeutic intervention. Selvaraj Vishnupriya, et al. Life Sci. 2020 Nov 1;260:118308-118308. PMC7442051, F1
Pathway figure: Mechanism of autophagy.
